Deiodinase 2 inhibition leading to increased mortality via reduced anterior swim bladder inflation
Adverse outcome pathway 156, AOP-Wiki. Short name: DIO2i anterior swim bladder
OECD status: WPHA/WNT Endorsed

Abstract:
This AOP describes the sequence of events leading from deiodinase inhibition to increased mortality via reduced anterior swim bladder inflation. Disruption of the thyroid hormone system is increasingly being recognized as an important toxicity pathway that can cause many adverse outcomes, including disruption of developmental processes. Three types of iodothyronine deiodinases (DIO1-3) have been described in vertebrates that activate or inactivate THs and are therefore important mediators of TH action. Type II deiodinase (DIO2) has thyroxine (T4) as a preferred substrate and is mostly important for converting T4 to the more biologically active triiodothyronine (T3). Inhibition of DIO2 therefore reduces T3 levels. Thyroid hormones are critical in regulating developmental processes and thyroid hormone disruption can interfere with normal development. Swim bladder inflation is known to be under TH control (Brown et al., 1988; Liu and Chan, 2002). Many fish species have a swim bladder which is a gas-filled organ that typically consists of two chambers (Robertson et al., 2007). The posterior chamber inflates during early development in the embryonic phase, while the anterior chamber inflates during late development in the larval phase. Both the posterior and the anterior chamber have an important role in regulating buoyancy, and the anterior chamber has an additional role in hearing (Robertson et al., 2017). This AOP describes how inhibition of DIO2 reduces levels of T3, thereby prohibiting proper inflation of the anterior chamber. Due to its role in regulating buoyancy, this results in reduced swimming performance. Since reduced swimming performance results in a decreased ability to forage and avoid predators, this reduces chances of survival. The final adverse outcome is a decrease of the population growth rate. Since many AOPs eventually lead to this more general adverse outcome at the population level, the more specific and informative adverse outcome at the organismal level, increased mortality, is used in the AOP title. Support for this AOP is mainly based on chemical exposures in zebrafish and fathead minnows (Cavallin et al., 2017; Godfrey et al., 2017; Stinckens et al., 2020).
This AOP is part of a larger AOP network describing how decreased synthesis and/or decreased biological activation of THs leads to incomplete or improper inflation of the swim bladder, leading to reduced swimming performance, increased mortality and decreased population trajectory (Knapen et al., 2018; Knapen et al., 2020; Villeneuve et al., 2018). Other than the difference in deiodinase (DIO) isoform, the current AOP is identical to the corresponding AOP leading from DIO1 inhibition to increased mortality via anterior swim bladder inflation (https://aopwiki.org/aops/158). The overall importance of DIO1 versus DIO2 in fish is not exactly clear. DIO2 inhibitors are often also inhibitors of DIO1 (Olker et al., 2019; Stinckens et al. 2018). In the ToxCast DIO2 inhibition single concentration assay, 304 out of 1820 chemicals were positive and 177 of these were also positive for DIO1 inhibition (viewed on 5/7/2022). This complicates the distinction between the relative contribution of DIO1 and DIO2 inhibition to reduced swim bladder inflation. The current state of the art suggests that DIO2 is more important than DIO1 in regulating swim bladder inflation. Six out of seven DIO1 inhibitors impaired posterior chamber inflation, but almost all of these compounds also inhibit DIO2 (Stinckens et al., 2018)). Tetrachlorobisphenol A (TCBPA), the only compound that inhibits DIO1 and not DIO2, had no effect on the posterior swim bladder. Exposure to strong DIO2 inhibitors on the other hand affected posterior chamber inflation and/or surface area in all cases. Therefore the current AOP may be of higher biological relevance compared to AOP 158. Starting from reduced T3 levels, this AOP is identical to the AOP leading from thyroperoxidase inhibition leading to increased mortality via reduced anterior swim bladder inflation (https://aopwiki.org/aops/159).

Events in order:
1. Molecular initiating event: Inhibition, Deiodinase 2 [molecular level]
2. Key event: Decreased, Triiodothyronine (T3) [tissue level]
3. Key event: Reduced, Anterior swim bladder inflation [organ level]
4. Key event: Reduced, Swimming performance [individual level]
5. Adverse outcome: Increased Mortality [population level]
6. Adverse outcome: Decrease, Population growth rate [population level]

Causal links:
- Inhibition, Deiodinase 2 -> Decreased, Triiodothyronine (T3) (adjacent, evidence moderate, quantitative understanding low)
- Decreased, Triiodothyronine (T3) -> Reduced, Anterior swim bladder inflation (adjacent, evidence moderate, quantitative understanding moderate)
- Reduced, Anterior swim bladder inflation -> Reduced, Swimming performance (adjacent, evidence moderate, quantitative understanding low)
- Reduced, Swimming performance -> Increased Mortality (adjacent, evidence moderate, quantitative understanding low)
- Increased Mortality -> Decrease, Population growth rate (adjacent, evidence moderate, quantitative understanding moderate)

Taxa (evidence): zebrafish (high), fathead minnow (high)
Life stages: Larvae (high)
Sex: Unspecific (moderate)

Background:
The larger AOP network describing the effect of deiodinase and thyroperoxidase inhibition on swim bladder inflation consists of 5 AOPs:
- Deiodinase 2 inhibition leading to increased mortality via reduced posterior swim bladder inflation: https://aopwiki.org/aops/155
- Deiodinase 2 inhibition leading to increased mortality via reduced anterior swim bladder inflation: https://aopwiki.org/aops/156
- Deiodinase 1 inhibition leading to increased mortality via reduced posterior swim bladder inflation : https://aopwiki.org/aops/157
- Deiodinase 1 inhibition leading to increased mortality via reduced anterior swim bladder inflation : https://aopwiki.org/aops/158
- Thyroperoxidase inhibition leading to increased mortality via reduced anterior swim bladder inflation: https://aopwiki.org/aops/159
The development of these AOPs was mainly based on a series of dedicated experiments (using a set of reference chemicals as prototypical stressors) in zebrafish and fathead minnow that form the core of the empirical evidence. Specific literature searches were used to add evidence from other studies, mainly in zebrafish and fathead minnow. No systematic review approach was applied.

Evidence for chemical initiation (Inhibition, Deiodinase 2):
Olker et al. (2019) identified 20 DIO2-specific inhibitors using a human recombinant DIO2 enzyme (e.g., tetramethrin, elzasonan). Another typical inhibitor of DIO2 (and DIO1 and 3) is iopanoic acid (IOP), which acts as a substrate of all three DIO isoforms (Renko et al., 2015). In fact, many compounds inhibit all three DIO isoforms. Olker et al. (2019) identified 93 compounds that inhibit DIOs 1, 2 and 3.

Regulatory relevance (Increased Mortality):
Increased mortality is one of the most common regulatory assessment endpoints, along with reduced growth and reduced reproduction.

Regulatory relevance (Decrease, Population growth rate):
Maintenance of sustainable fish and wildlife populations (i.e., adequate to ensure long-term delivery of valued ecosystem services) is a widely accepted regulatory goal upon which risk assessments and risk management decisions are based.

Overall assessment:
The attached document includes:
- Support for biological plausibility of KERs
- Support for essentiality of KEs
- Empirical support for KERs
- Dose and temporal concordance table covering the larger AOP network
Overall, the weight of evidence for the sequence of key events laid out in the AOP is moderate to high. Nonetheless, the exact underlying mechanism of TH disruption leading to impaired swim bladder inflation is not exactly understood.

Domain of applicability:
Taxonomic: Organogenesis of the swim bladder begins with an evagination from the gut. In physostomous fish, a connection between the swim bladder and the gut is retained. In physoclystous fish, once initial inflation by gulping atmospheric air at the water surface has occurred, the swim bladder is closed off from the digestive tract and swim bladder volume is regulated by gas secretion into the swim bladder (Woolley and Qin, 2010). This AOP is currently mainly based on experimental evidence from studies on zebrafish and fathead minnows, physostomous fish with a two-chambered swim bladder. This AOP is not applicable to fish that do not have a second swim bladder chamber that inflates during larval development, e.g., the Japanese rice fish or medaka (Oryzias latipes).
Life stage: The current AOP is only applicable to larval development, which is the period where the anterior swim bladder chamber inflates. In all life stages, the conversion of T4 into more biologically active T3 is essential. Inhibition of DIO2 therefore impacts swim bladder inflation in both early (https://aopwiki.org/aops/155) and late developmental life stages.
Sex: All key events in this AOP are plausibly applicable to both sexes. Sex differences are not often investigated in tests using early life stages of fish. For zebrafish and fathead minnow, it is currently unclear whether sex-related differences are important in determining the magnitude of the changes across the sequence of events in this AOP. Different fish species have different sex determination and differentiation strategies. Zebrafish do not have identifiable heteromorphic sex chromosomes and sex is determined by multiple genes and influenced by the environment (Nagabhushana and Mishra, 2016). Zebrafish are undifferentiated gonochorists since both sexes initially develop an immature ovary (Maack and Segner, 2003). Immature ovary development progresses until approximately the onset of the third week. Later, in female fish immature ovaries continue to develop further, while male fish undergo transformation of ovaries into testes. Final transformation into testes varies among male individuals, however finishes usually around 6 weeks post fertilization. Since the anterior chamber inflates around 21 days post fertilization in zebrafish, sex differences are expected to play a minor role in the current AOP. Fathead minnow gonad differentiation also occurs during larval development. Fathead minnows utilize a XY sex determination strategy and markers can be used to genotype sex in life stages where the sex is not yet clearly defined morphologically (Olmstead et al., 2011). Ovarian differentiation starts at 10 dph followed by rapid development (Van Aerle et al., 2004). At 25 dph germ cells of all stages up to the primary oocytes stage were present and at 120 dph, vitellogenic oocytes were present. The germ cells (spermatogonia) of the developing testes only entered meiosis around 90–120 dph. Mature testes with spermatozoa are present around 150 dph. Since the anterior chamber inflates around 14 days post fertilization (9 dph) in fathead minnows, sex differences are expected to play a minor role in the current AOP.

Essentiality of the key events:
Overall, the confidence in the supporting data for essentiality of KEs within the AOP is moderate. There is evidence from deiodinase knockdowns showing the link with reduced posterior chamber inflation and the essentiality for downstream effects, but anterior chamber inflation was not studied. There is additional indirect evidence that reduced thyroid hormone synthesis causes reduced anterior swim bladder inflation: Chopra et al. (2019) showed that knockdown of dual oxidase, important for thyroid hormone synthesis, reduced anterior swim bladder inflation. It should be noted that dual oxidase also plays a role in oxidative stress. There is also evidence that alleviation of the effect on anterior chamber inflation reduces the effect on swimming performance.

Weight of evidence:
Biological plausibility: see Table. Overall, the weight of evidence for the biological plausibility of the KERs in the AOP is moderate since there is empirical support for an association between the sets of KEs and the KERs are plausible based on analogy to accepted biological relationships, but scientific understanding is not completely established.
Empirical support: see Table. Overall, the empirical support for the KERs in the AOP is moderate since dependent changes in sets of KEs following exposure to several specific stressors has been demonstrated, with limited evidence for dose and temporal concordance and some uncertainties.

Quantitative considerations:
There is some level of quantitative understanding that can form the basis for development of a quantitative AOP. Quantitative relationships between reduced T3 and reduced anterior chamber inflation were established. The latter is particularly critical for linking impaired swim bladder inflation to TH disruption.

Potential applications:
A growing number of environmental pollutants are known to adversely affect the thyroid hormone system, and major gaps have been identified in the tools available for the identification, and the hazard and risk assessment of these thyroid hormone disrupting chemicals. Villeneuve et al. (2014) discussed the relevance of swim bladder inflation as a potential key event and endpoint of interest in fish tests. Knapen et al. (2020) provide an example of how the adverse outcome pathway (AOP) framework and associated data generation can address current testing challenges in the context of fish early-life stage tests, and fish tests in general. While the AOP is only applicable to fish, some of the upstream KEs are relevant across vertebrates. The taxonomic domain of applicability call of the KEs can be found on the respective pages. A suite of assays covering all the essential biological processes involved in the underlying toxicological pathways can be implemented in a tiered screening and testing approach for thyroid hormone disruption in fish, using the levels of assessment of the OECD’s Conceptual Framework for the Testing and Assessment of Endocrine Disrupting Chemicals as a guide. Specifically, for this AOP, deiodinase inhibition can be assessed using an in chemico assay, measurements of T3 levels could be added to the Fish Embryo Acute Toxicity (FET) test (OECD TG 236), the Fish Early Life Stage Toxicity (FELS) Test (OECD TG210) and the Fish Sexual Development Test (FSDT) (OECD TG 234), and assessments of anterior chamber inflation and swimming performance could be added to the FELS Test and FSDT.
Thyroid hormone system disruption causes multiple unspecific effects. Addition of TH measurements could aid in increasing the diagnostic capacity of a battery of endpoints since they are specific to the TH system. A battery of endpoints would ideally include the MIE, the AO and TH levels as the causal link. It is also in this philosophy that TH measurements are currently being considered as one of the endpoints in project 2.64 of the OECD TG work plan, “Inclusion of thyroid endpoints in OECD fish Test Guidelines”. While T3 measurements showed low levels of variation and were highly predictive of downstream effects in dedicated experiments to support this AOP, more variability may be present in other studies. Because of the rapid development in fish, it is important to compare T3 levels within specific developmental stages. For example, clear changes in T3 levels have been observed in zebrafish at 14, 21 and 32 dpf (Stinckens et al., 2020) and in fathead minnows at 4, 6, 10, 14, 18 and 21 dpf (Nelson et al., 2016; Cavallin et al., 2017) using liquid chromatography tandem mass spectrometry (LC−MS/MS).

References:
Brown, C.L., Doroshov, S.I., Nunez, J.M., Hadley, C., Vaneenennaam, J., Nishioka, R.S., Bern, H.A., 1988. MATERNAL TRIIODOTHYRONINE INJECTIONS CAUSE INCREASES IN SWIMBLADDER INFLATION AND SURVIVAL RATES IN LARVAL STRIPED BASS, MORONE-SAXATILIS. Journal of Experimental Zoology 248, 168-176.
Cavallin, J.E., Ankley, G.T., Blackwell, B.R., Blanksma, C.A., Fay, K.A., Jensen, K.M., Kahl, M.D., Knapen, D., Kosian, P.A., Poole, S.T., Randolph, E.C., Schroeder, A.L., Vergauwen, L., Villeneuve, D.L., 2017. Impaired swim bladder inflation in early life stage fathead minnows exposed to a deiodinase inhibitor, iopanoic acid. Environmental Toxicology and Chemistry 36, 2942-2952.
Godfrey, A., Hooser, B., Abdelmoneim, A., Horzmann, K.A., Freemanc, J.L., Sepulveda, M.S., 2017. Thyroid disrupting effects of halogenated and next generation chemicals on the swim bladder development of zebrafish. Aquatic Toxicology 193, 228-235.
Knapen, D., Angrish, M.M., Fortin, M.C., Katsiadaki, I., Leonard, M., Margiotta-Casaluci, L., Munn, S., O'Brien, J.M., Pollesch, N., Smith, L.C., Zhang, X.W., Villeneuve, D.L., 2018. Adverse outcome pathway networks I: Development and applications. Environmental Toxicology and Chemistry 37, 1723-1733.
Knapen, D., Stinckens, E., Cavallin, J.E., Ankley, G.T., Holbech, H., Villeneuve, D.L., Vergauwen, L., 2020. Toward an AOP Network-Based Tiered Testing Strategy for the Assessment of Thyroid Hormone Disruption. Environmental Science & Technology 54, 8491-8499.
Liu, Y.W., Chan, W.K., 2002. Thyroid hormones are important for embryonic to larval transitory phase in zebrafish. Differentiation 70, 36-45.
Maack, G., Segner, H., 2003. Morphological development of the gonads in zebrafish. Journal of Fish Biology 62, 895-906.
Nagabhushana A, Mishra RK. 2016. Finding clues to the riddle of sex determination in zebrafish. Journal of Biosciences. 41(1):145-155.
Olmstead AW, Villeneuve DL, Ankley GT, Cavallin JE, Lindberg-Livingston A, Wehmas LC, Degitz SJ. 2011. A method for the determination of genetic sex in the fathead minnow, pimephales promelas, to support testing of endocrine-active chemicals. Environmental Science & Technology. 45(7):3090-3095.
Robertson, G.N., McGee, C.A.S., Dumbarton, T.C., Croll, R.P., Smith, F.M., 2007. Development of the swimbladder and its innervation in the zebrafish, Danio rerio. Journal of Morphology 268, 967-985.
Stinckens, E., Vergauwen, L., Ankley, G.T., Blust, R., Darras, V.M., Villeneuve, D.L., Witters, H., Volz, D.C., Knapen, D., 2018. An AOP-based alternative testing strategy to predict the impact of thyroid hormone disruption on swim bladder inflation in zebrafish. Aquatic Toxicology 200, 1-12.
Stinckens, E., Vergauwen, L., Blackwell, B.R., Anldey, G.T., Villeneuve, D.L., Knapen, D., 2020. Effect of Thyroperoxidase and Deiodinase Inhibition on Anterior Swim Bladder Inflation in the Zebrafish. Environmental Science & Technology 54, 6213-6223.
Stinckens, E., Vergauwen, L., Schroeder, A., Maho, W., Blackwell, B., Witters, H., Blust, R., Ankley, G., Covaci, A., Villeneuve, D., Knapen, D., 2016. Impaired anterior swim bladder inflation following exposure to the thyroid peroxidase inhibitor 2-mercaptobenzothiazole part II: Zebrafish. Aquatic Toxicology 173, 204-217.
van Aerle R, Runnalls TJ, Tyler CR. 2004. Ontogeny of gonadal sex development relative to growth in fathead minnow. Journal of Fish Biology. 64(2):355-369.
Villeneuve, D., Angrish, M., Fortin, M., Katsiadaki, I., Leonard, M., Margiotta-Casaluci, L., Munn, S., O'Brien, J., Pollesch, N., Smith, L., Zhang, X., Knapen, D., 2018. Adverse Outcome Pathway Networks II: Network Analytics. Environ Toxicol Chem doi: 10.1002/etc.4124.
Villeneuve, D., Volz, D.C., Embry, M.R., Ankley, G.T., Belanger, S.E., Leonard, M., Schirmer, K., Tanguay, R., Truong, L., Wehmas, L., 2014. Investigating alternatives to the fish early-life stage test: a strategy for discovering and annotating adverse outcome pathways for early fish development. Environmental Toxicology and Chemistry 33, 158-169.
Woolley, L.D., Qin, J.G., 2010. Swimbladder inflation and its implication to the culture of marine finfish larvae. Reviews in Aquaculture 2, 181-190.